A KEGG ortholog group

Functional classification:
  KEGG Orthology (KO) > Not Included in Pathway or Brite > Unclassified: genetic information processing > Viral proteins

Name of this ortholog: Mimiviridae putative ATP-dependent RNA helicase
KEGG ortholog K26909
